Pathway figure: Multiple Faces of FGF-23
Paper: Multiple Faces of FGF-23. Xiaobin Han, et al. Curr Opin Nephrol Hypertens. ;25(4):333-342. PMC5051268, F2
Text mining of the figure suggests these Homo sapiens genes: PHEX, DMP1, ENPP1, ANK1, PTH, FAM20C, FGFR1, FGF23, CYP27B1, ACE2

Caption: A) Bone-Kidney Endocrine Axis. FGF-23 produced in bone regulates FGFR/α-Klotho complexes in the kidney to inhibit phosphate reabsorption and lower circulating 1,25(OH)2D through suppression of Cyp27b1 synthetic and activation of Cyp24a1 degradative pathways. FGF-23 also suppresses ACE2 and increases distal tubule sodium reabsorption, leading to increased blood pressure. FGF-23 also regulates the expression of α-Klotho, which is released into the circulation by ectodomain shedding and acts as a hormone with FGF-23 independent effects. 1,25(OH)2D stimulates systemic release of FGF-23 from bone that in turn suppresses 1,25(OH)2D release from the kidney to create a negative feedback loop. A positive feedback cardiovascular loop is theoretically created by Ang II and SNS stimulation of FGF-23 expression by bone and effects of circulating FGF-23 to decrease ACE2 and increase renal sodium reabsorption. B) FGF-23 and α-Klotho are also expressed in activated macrophages, which creates a pro-inflammatory paracrine FGF-23 signaling pathway. FGF-23 expression in macrophages and stimulation of TNF-α may offset the anti-inflammatory effects of vitamin D on the innate immune response. In macrophages, 1,25(OH)2D may suppress FGF-23 expression. C) A model of FGF-23 cardiotoxicity derived from FGF-23 effects on the kidney and/or the ectopic expression of FGF-23/α-Klotho in infiltrating macrophages. Stimulation of FGF-23 release into the circulation by RAS, SNS, or oxidative stress or local production of FGF-23 in macrophages could attenuate the beneficial effects of Vitamin D on the cardiovascular and innate immune responses.
